RHEA:22356: phosphoenolpyruvate carboxykinase (diphosphate)

Enzyme classification: EC 4.1.1.38, phosphoenolpyruvate carboxykinase (diphosphate)
Equation: oxaloacetate + diphosphate = phosphoenolpyruvate + CO2 + phosphate
Left side:
- oxaloacetate [oxaloacetate(2−)]: CHEBI:16452; formula C4H2O5, charge -2; SMILES O=C([O-])CC(=O)C(=O)[O-]
- diphosphate [diphosphate(3−)]: CHEBI:33019; formula HO7P2, charge -3; SMILES O=P([O-])([O-])OP(=O)([O-])O
Right side:
- phosphoenolpyruvate [phosphonatoenolpyruvate]: CHEBI:58702; formula C3H2O6P, charge -3; SMILES C=C(OP(=O)([O-])[O-])C(=O)[O-]
- CO2 [carbon dioxide]: CHEBI:16526; formula CO2, charge 0; SMILES O=C=O
- phosphate [hydrogenphosphate]: CHEBI:43474; formula HO4P, charge -2; SMILES O=P([O-])([O-])O
Reaction SMILES (left to right): O=C([O-])CC(=O)C(=O)[O-].O=P([O-])([O-])OP(=O)([O-])O>>C=C(OP(=O)([O-])[O-])C(=O)[O-].O=C=O.O=P([O-])([O-])O
Status: approved, chemically balanced.
Gene Ontology function: GO:0030585 phosphoenolpyruvate carboxykinase (diphosphate) activity
Cross-references: MetaCyc 4.1.1.38-RXN; KEGG R00346

Enzymes curated in Swiss-Prot (4 proteins, 2 organisms):
- Entamoeba histolytica (strain ATCC 30459 / HM-1:IMSS / ABRM): PEPCK3, PPi-type phosphoenolpyruvate carboxykinase 3 (C4LWQ8; by similarity); PEPCK1, PPi-type phosphoenolpyruvate carboxykinase 1 (C4LY96; experimental; PMID:26269598); PEPCK2, PPi-type phosphoenolpyruvate carboxykinase 2 (C4M1E4; experimental; PMID:26269598)
- Propionibacterium freudenreichii subsp. freudenreichii: RM25_0213, PPi-type phosphoenolpyruvate carboxykinase (A0A0C5URS1; experimental; PMID:26269598)

Literature: PMID:26269598, PMID:4288896
